Pathway figure: Antenatal Hypoxia and Pulmonary Vascular Function and Remodeling
Paper: Antenatal Hypoxia and Pulmonary Vascular Function and Remodeling. Demosthenes G. Papamatheakis, et al. Curr Vasc Pharmacol. ;11(5):616-640. PMC4527655, F3

Caption: Mechanical forces due to breathing, combined with increases in vascular flow and blood oxygenation act to dilate vessels of the lung. Vasodilatory substances, shear stress and membrane stretch work together to increase prostacyclin (PGI2), nitric oxide (NO) production, and other pathways defined broadly as endothelial derived hyperpolarizing factors (EDHF) that have not been fully examined in the fetus. Signaling molecules released from the endothelium act in concert with epinephrine (Epi) and other neuro-humoral substances to increase Protein Kinase A and G activity (PKA and PKG). These kinases phosphorylate a wide array of different substrates to impinge on vascular contraction. As discussed, antenatal hypoxia depresses a number of these vasodilatory signals which leads to maintenance of vasoconstriction. Solid line with arrow: Activation pathway, Dashed line with bar: Inhibition pathway.
